RHEA:61584: cytidine(72) in tRNA(Cys) + S-adenosyl-L-methionine = 5-methylcytidine(72) in tRNA(Cys) + S-adenosyl-L-homocysteine + H(+)

Left side:
- cytidine(72) in tRNA(Cys): GENERIC:15876; reactive part CMP residue (CHEBI:82748, position 72)
- S-adenosyl-L-methionine [S-adenosyl-L-methionine zwitterion]: CHEBI:59789; formula C15H23N6O5S, charge 1; SMILES C[S+](CC[C@H]([NH3+])C(=O)[O-])C[C@H]1O[C@@H](n2cnc3c(N)ncnc32)[C@H](O)[C@@H]1O
Right side:
- 5-methylcytidine(72) in tRNA(Cys): GENERIC:15875; reactive part 5-methylcytidine 5'-phosphate residue (CHEBI:74483, position 72)
- S-adenosyl-L-homocysteine [S-adenosyl-L-homocysteine zwitterion]: CHEBI:57856; formula C14H20N6O5S, charge 0; SMILES Nc1ncnc2c1ncn2[C@@H]1O[C@H](CSCC[C@H]([NH3+])C(=O)[O-])[C@@H](O)[C@H]1O
- H(+) [hydron]: CHEBI:15378; formula H, charge 1; SMILES [H+]
Reaction SMILES (left to right): *O[C@H]1[C@@H](O)[C@H](N2C=CC(N)=NC2=O)O[C@@H]1COP(*)(=O)[O-].C[S+](CC[C@H]([NH3+])C(=O)[O-])C[C@H]1O[C@@H](N2C=NC3=C2N=CN=C3N)[C@H](O)[C@@H]1O>>*O[C@H]1[C@@H](O)[C@H](N2C=C(C)C(N)=NC2=O)O[C@@H]1COP(*)(=O)[O-].NC1=NC=NC2=C1N=CN2[C@@H]1O[C@H](CSCC[C@H]([NH3+])C(=O)[O-])[C@@H](O)[C@H]1O.[H+]
Status: approved, chemically balanced.
Gene Ontology function: GO:0016428 tRNA (cytidine-N5)-methyltransferase activity
Specific form of: cytidine(72) in tRNA + S-adenosyl-L-methionine = 5-methylcytidine(72) in tRNA + S-adenosyl-L-homocysteine + H(+) (RHEA:61988)

Enzymes curated in Swiss-Prot (3 proteins, 3 organisms):
- Homo sapiens (Human): NSUN6, tRNA (cytosine(72)-C(5))-methyltransferase NSUN6 (Q8TEA1; physiological direction left-to-right; experimental; PMID:26160102, PMID:27703015, PMID:28531330)
- Pyrococcus horikoshii (strain ATCC 700860 / DSM 12428 / JCM 9974 / NBRC 100139 / OT-3): PH1991, tRNA (cytosine(72)-C(5))-methyltransferase (O57712; physiological direction left-to-right; experimental; PMID:30541086)
- Mus musculus (Mouse): Nsun6, tRNA (cytosine(72)-C(5))-methyltransferase NSUN6 (Q7TS68; physiological direction left-to-right; by similarity)

Literature: PMID:30541086, PMID:26160102
